Glycan: (Gal)1 (GalNAc)1 (Glc)1 (GlcNAc)1 (LFuc)1
KEGG glycan G07337

Properties:
- Mass: 894.8
- Composition: (Gal)1 (GalNAc)1 (Glc)1 (GlcNAc)1 (LFuc)1

Cross-references:
- CCSD
- GlyTouCan: G88608NS
- JCGGDB: JCGG-STR013133
